D-alanine biosynthesis in Thioalkalivibrio sulfidiphilus (strain HL-EbGR7)

Class: Amino-acid biosynthesis

Sub-pathway: D-alanine from L-alanine
Step 1 of 1: Alanine racemase, gene alr (Tgr7_0928), UniProt B8GNS7, EC 5.1.1.1
  L-alanine = D-alanine [RHEA:20249]
  Cofactors: pyridoxal 5'-phosphate
  Function: Catalyzes the interconversion of L-alanine and D-alanine. May also act on other amino acids.
  Evidence for the pathway: by sequence model
